FBXL3 (F-box and leucine-rich repeat protein 3)
Signalling relations curated in SPIKE. Organism: Homo sapiens.

- Member of: SCF-FBXL3 (complex)
- Interacts with: SKP1 [PMID 10531035]